Left side:
- methylcob(III)alamin [methylcobalamin]: CHEBI:28115; formula C63H91CoN13O14P, charge 0; SMILES CC1=C2N3[C@@H]4[C@H](CC(N)=O)[C@@]2(C)CCC(=O)NC[C@@H](C)OP(=O)([O-])O[C@H]2[C@@H](O)[C@H](O[C@@H]2CO)n2c[n+](c5cc(C)c(C)cc52)[Co-3]325(C)[N+]3=C1[C@@H](CCC(N)=O)C(C)(C)C3=CC1=[N+]2C(=C(C)C2=[N+]5[C@]4(C)[C@@](C)(CC(N)=O)[C@@H]2CCC(N)=O)[C@@](C)(CC(N)=O)[C@@H]1CCC(N)=O
- L-tryptophan [L-tryptophan zwitterion]: CHEBI:57912; formula C11H12N2O2, charge 0; SMILES [NH3+][C@@H](Cc1c[nH]c2ccccc12)C(=O)[O-]
Right side:
- 2-methyl-L-tryptophan [2-methyl-L-tryptophan zwitterion]: CHEBI:85908; formula C12H14N2O2, charge 0; SMILES Cc1[nH]c2ccccc2c1C[C@H]([NH3+])C(=O)[O-]
- cob(I)alamin [cob(I)alamin(1−)]: CHEBI:60488; formula C62H88CoN13O14P, charge -1; SMILES CC1=C2N3[C@@H]4[C@H](CC(N)=O)[C@@]2(C)CCC(=O)NC[C@@H](C)OP(=O)([O-])O[C@H]2[C@@H](O)[C@H](O[C@@H]2CO)n2c[n+](c5cc(C)c(C)cc52)[Co-4]325[N+]3=C1[C@@H](CCC(N)=O)C(C)(C)C3=CC1=[N+]2C(=C(C)C2=[N+]5[C@]4(C)[C@@](C)(CC(N)=O)[C@@H]2CCC(N)=O)[C@@](C)(CC(N)=O)[C@@H]1CCC(N)=O
- H(+) [hydron]: CHEBI:15378; formula H, charge 1; SMILES [H+]
Reaction SMILES (left to right): [H][C@]12[C@H](CC(N)=O)[C@@]3(C)CCC(=O)NC[C@@H](C)OP(=O)([O-])O[C@H]4[C@@H](O)[C@H](O[C@@H]4CO)N4/C=[N+](\C5=CC(C)=C(C)C=C54)[Co-3]456(C)N1C3=C(C)C1=[N+]4/C(=C\C3=[N+]5/C(=C(/C)C4=[N+]6[C@]2(C)[C@@](C)(CC(N)=O)[C@@H]4CCC(N)=O)[C@@](C)(CC(N)=O)[C@@H]3CCC(N)=O)C(C)(C)[C@@H]1CCC(N)=O.[NH3+][C@@H](CC1=CNC2=C1C=CC=C2)C(=O)[O-]>>CC1=C(C[C@H]([NH3+])C(=O)[O-])C2=C(C=CC=C2)N1.[H][C@]12[C@H](CC(N)=O)[C@@]3(C)CCC(=O)NC[C@@H](C)OP(=O)([O-])O[C@H]4[C@@H](O)[C@H](O[C@@H]4CO)N4/C=[N+](\C5=CC(C)=C(C)C=C54)[Co-4]456N1/C3=C(/C)C1=[N+]4/C(=C\C3=[N+]5/C(=C(/C)C4=[N+]6[C@]2(C)[C@@](C)(CC(N)=O)[C@@H]4CCC(N)=O)[C@@](C)(CC(N)=O)[C@@H]3CCC(N)=O)C(C)(C)[C@@H]1CCC(N)=O.[H+]
Status: approved, chemically balanced.

Literature: PMID:28747433, PMID:37715942, PMID:2321967, PMID:23064318, PMID:26841310

These participants make up RHEA:81875: methylcob(III)alamin + L-tryptophan = 2-methyl-L-tryptophan + cob(I)alamin + H(+)
Cross-references: MetaCyc RXN-24726
Comment: RHEA:81875 part of RHEA:17321
